6+UBA52
Organism: Homo sapiens
Identifier: complex of P59634_P62987

Regulation collected from pathway and interaction resources:
- ADRM1+PSMA1+PSMA2+PSMA3+PSMA4+PSMA5+PSMA6+PSMA7+PSMB1+PSMB2+PSMB3+PSMB4+PSMB5+PSMB6+PSMB7+PSMC1+PSMC2+PSMC3+PSMC4+PSMC5+PSMC6+PSMD1+PSMD11+PSMD12+PSMD13+PSMD14+PSMD2+PSMD3+PSMD4+PSMD6+PSMD7+PSMD8+SEM1 complex inhibits 6+UBA52 [SIGNOR; PMID 15571818]